Bisibuthiamine
KEGG compound C12750
Also called: Sulbutiamine

[Properties]
  Formula: C32H46N8O6S2
  Exact mass: 702.2982
  Mol weight: 702.89

[Comment]
  Same as: D01319

[Cross-references]
  CAS: 3286-46-2
  PubChem: 583139
  ChEBI: 31290
  J-GLOBAL: J4.424E
